Propanal (cpd00371) in ModelSEED biochemistry

formula C3H6O, charge 0, mass 58.0; SMILES CCC=O; InChIKey NBBJYMSMWIIQGU-UHFFFAOYSA-N

Synonyms: 1-Propanal; 1-propanal; Aldehyde propionique; C2H5CHO; Methylacetaldehyde; Propaldehyde; Propanaldehyde; Propional

KEGG C00479; MetaCyc CPD-665; ChEBI 17153; BiGG ppal

Formed in:
- 1,2-Propanediol => H2O + Propanal (rxn01709, EC 4.2.1.28)
- Propanal [inside] <=> Propanal [outside] (rxn09169)
- (R)-1,2-Propanediol => H2O + Propanal (rxn15324, EC 4.2.1.28)
- (S)-Propane-1,2-diol => H2O + Propanal (rxn15325, EC 4.2.1.28)
- NADPH + H+ + Propenal => NADP + Propanal (rxn22745, EC 1.3.1.-)
- 2 H+ + 2-oxo-4-hydroxyhexanoate <=> Pyruvate + Propanal (rxn25190)
- L-2-aminopropan-1-ol => NH3 + Propanal (rxn25253)
- NADP + Optal <=> NADPH + H+ + Propanal (rxn36075, EC 1.1.1.71)
- H+ + 2-Oxobutyrate => CO2 + Propanal (rxn53820)
- Optal + 2 Fe(III)-[cytochrome c] <=> 2 H+ + Propanal + 2 Fe(II)-[cytochrome c] (rxn55214)
- ATP + NADPH + H+ + Propionate <=> NADP + PPi + AMP + Propanal (rxn56625)
Consumed in:
- 2 Propanal <=> Propioin (rxn00030, EC 4.1.2.35)
- NADH + H+ + Propanal <=> NAD + Optal (rxn01710, EC 1.1.1.1, 1.1.1.202)
- Pyruvate + Propanal <=> 4-Hydroxy-2-oxohexanoate (rxn03610, EC 4.1.3.-, 4.1.3.39)
- H2O + NADP + Propanal => NADPH + 2 H+ + Propionate (rxn08110)
- NAD + CoA + Propanal <=> NADH + H+ + Propionyl-CoA (rxn09944, EC 1.2.1.-, 1.2.1.87)
- H2O + NAD + Propanal => NADH + 2 H+ + Propionate (rxn09967)
- H2O + Propanal + NAD-P-OR-NOP <=> 2 H+ + Propionate + NADH-P-OR-NOP (rxn25257)
- H+ + Propanal + 4-hydroxy-5-methyl-3-2H-furanone => H2O + (2E)-4-hydroxy-5-methyl-2-propylidene-3(2H)-furanone (rxn25666)
- H2O + O2 + Propanal => H2O2 + H+ + Propionate (rxn54589)
- H2O + Propanal + 2 Oxidized-ferredoxins <=> 3 H+ + Propionate + 2 Reduced-ferredoxins (rxn57634)